Organism: Homo sapiens
Source: UniProt tissue, tissue

Members (43):
ADGRE5, ADGRG5, ANPEP, ARIH2, CCR6, CD101, CD200R1, CD276, CD300A, CD302, CEACAM1, CEACAM4, CHODL, CLPB, CR1, CSNK1E, DHRS2, FCN1, FGFBP2, FUT9, G6PD, HCK, INSR, ITGAM, ITGAX, ITGB3BP, LRRC25, MGAM, MMP9, MNDA, NFKBIE, NLRP12, NLRP6, PILRA, PRAM1, PSTPIP1, PYDC1, SECTM1, SLURP1, SPIB, TET2, TSC22D3, UBE2K

Category: Granulocytes